MNXR168001: reaction in the MetaNetX namespace

Reaction: N-(acetyl)-sphing-4-enine (MNXM1107513) + H(+) (MNXM1) + 1-O-hexadecyl-sn-glycero-3-phosphocholine (MNXM60417) = sphing-4-enine (MNXM1364421) + 1-O-hexadecyl-2-acetyl-sn-glycero-3-phosphocholine (MNXM732195)
Mass and charge balanced.
Compounds:
- N-(acetyl)-sphing-4-enine (MNXM1107513; chebi:46979), C20H39NO3, charge 0, SMILES CCCCCCCCCCCCC/C=C/[C@@H](O)[C@H](CO)NC(C)=O
- H(+) (MNXM1; mnx:PROTON), H, charge 1, SMILES [H+]
- 1-O-hexadecyl-sn-glycero-3-phosphocholine (MNXM60417; chebi:64496), C24H52NO6P, charge 0, SMILES CCCCCCCCCCCCCCCCOC[C@@H](O)COP(=O)([O-])OCC[N+](C)(C)C
- sphing-4-enine (MNXM1364421; chebi:57756), C18H38NO2, charge 1, SMILES CCCCCCCCCCCCC/C=C/[C@@H](O)[C@@H]([NH3+])CO
- 1-O-hexadecyl-2-acetyl-sn-glycero-3-phosphocholine (MNXM732195; chebi:44811), C26H54NO7P, charge 0, SMILES CCCCCCCCCCCCCCCCOC[C@H](COP(=O)([O-])OCC[N+](C)(C)C)OC(C)=O

The same reaction in each source database:
- Rhea 41408: 1-O-hexadecyl-2-acetyl-sn-glycero-3-phosphocholine + sphing-4-enine = 1-O-hexadecyl-sn-glycero-3-phosphocholine + N-(acetyl)-sphing-4-enine + H(+)
